Reaction catalysed:
- phosphite + AMP + NAD(+) = ADP + NADH + 2 H(+)
Rhea reactions: phosphite + AMP + NAD(+) = ADP + NADH + 2 H(+) (RHEA:86123)

This is EC 1.20.1.2, AMP-dependent phosphite dehydrogenase.
Class: Oxidoreductases (EC 1.-.-.-) > Acting on phosphorus or arsenic in donors (EC 1.20.-.-) > With NAD(+) or NADP(+) as acceptor (EC 1.20.1.-)
Comments:
- The enzyme was characterized from the anaerobic bacteria Desulfotignum phosphitoxidans and Phosphitispora fastidiosa.
- Activity in vitro required the presence of EC 2.7.4.3.
- cf. EC 1.20.1.1.
